# Synexin-sorcin complex

Organism: Homo sapiens
Source: CORUM
Cell line: human proteins expressed in yeast
Purification: affinity chromatography technology; far western blotting
Reference: PMID 9268363

Synexin (annexin VII) forms a complex with sorcin and recruits this protein to chromaffin granule membranes in a Ca2+-dependent manner. Sorcin is able to inhibit synexin-mediated chromaffin granule aggregation in a manner saturable with increasing sorcin concentrations, but does not influence the Ca2+ sensitivity of synexin-mediated granule aggregation. Therefore, the interaction between sorcin and synexin may serve to regulate the functions of these proteins on membrane surfaces in a Ca2+-dependent manner. Overlay assays using deletion constructs of the synexin N-terminal domain mapped the sorcin binding site to the N-terminal 31 amino acids of the synexin protein. Affinity chromatography identified sorcin as a Ca2+-dependent synexin-binding protein.

Subunits (2):
- ANXA7 (annexin A7): Annexin A7
- SRI (sorcin): Sorcin

Synonyms: ANX7-SRI complex
Functions: chromaffin granule; chromaffin granule membrane; calcium-dependent protein binding
